Reaction: acetyl-CoA (MNXM1104266) + 2-Oxo-8-methylthiooctanoic acid (MNXM3821) + H2O (WATER) = 2-(6'-Methylthio)hexylmalic acid (MNXM5449) + CoA (MNXM727276)
Mass and charge balanced.
Compounds:
- acetyl-CoA (MNXM1104266; chebi:57288), C23H34N7O17P3S, charge -4, SMILES CC(=O)SCCNC(=O)CCNC(=O)[C@H](O)C(C)(C)COP(=O)([O-])OP(=O)([O-])OC[C@H]1O[C@@H](N2C=NC3=C2N=CN=C3N)[C@H](O)[C@@H]1OP(=O)([O-])[O-]
- 2-Oxo-8-methylthiooctanoic acid (MNXM3821; chebi:80971), C9H16O3S, charge 0, SMILES CSCCCCCCC(=O)C(=O)O
- H2O (WATER; mnx:WATER), H2O, charge 0, SMILES [H]O[H]
- 2-(6'-Methylthio)hexylmalic acid (MNXM5449; chebi:80972), C11H20O5S, charge 0, SMILES CSCCCCCCC(O)(CC(=O)O)C(=O)O
- CoA (MNXM727276; chebi:57287), C21H32N7O16P3S, charge -4, SMILES CC(C)(COP(=O)([O-])OP(=O)([O-])OC[C@H]1O[C@@H](N2C=NC3=C2N=CN=C3N)[C@H](O)[C@@H]1OP(=O)([O-])[O-])[C@@H](O)C(=O)NCCC(=O)NCCS

The same reaction in each source database:
- KEGG: 2-Oxo-8-methylthiooctanoic acid + Acetyl-CoA + H2O <=> 2-(6'-Methylthio)hexylmalic acid + CoA
- MetaCyc: 8-(methylsulfanyl)-2-oxooctanoate + acetyl-CoA + H2O => H+ + 2-[(6'-methylsulfanyl)hexyl]malate + coenzyme A
- ModelSEED: H2O + Acetyl-CoA + 8-Methylthio-2-octanoic acid = CoA + H+ + 2-(6'-Methylthio)hexylmalate

Names: acetyl-CoA:8-methylthio-2-oxooctanoate C-acetyltransferase (thioester-hydrolysing, carboxymethyl-forming); R08640; acetyl-CoA:8-methylthio-2-oxooctanoate C-acetyltransferase(thioester-hydrolysing, carboxymethyl-forming); RXNQT-4172.d; methylthioalkylmalate synthase
EC numbers: 2.3.3.-; 2.3.3.17 (methylthioalkylmalate synthase)
Source identifiers: KEGG R08640, MetaCyc RXNQT-4172, ModelSEED rxn14347, ModelSEED rxn28910
MetaNetX MNXR112159
